Chorismate biosynthesis in Bacillus anthracis (strain CDC 684 / NRRL 3495)

Class: Metabolic intermediate biosynthesis

Sub-pathway: chorismate from D-erythrose 4-phosphate and phosphoenolpyruvate
Step 2 of 7: 3-dehydroquinate synthase, gene aroB (BAMEG_3055), UniProt C3L8S2, EC 4.2.3.4
  7-phospho-2-dehydro-3-deoxy-D-arabino-heptonate = 3-dehydroquinate + phosphate [RHEA:21968]
  Cofactors: Co(2+), Zn(2+), NAD(+)
  Location: Cytoplasm
  Function: Catalyzes the conversion of 3-deoxy-D-arabino-heptulosonate 7-phosphate (DAHP) to dehydroquinate (DHQ).
  Evidence for the pathway: by sequence model
Step 3 of 7: 3-dehydroquinate dehydratase, gene aroQ (BAMEG_4457), UniProt C3LKM7, EC 4.2.1.10
  3-dehydroquinate = 3-dehydroshikimate + H2O [RHEA:21096]
  Evidence for the pathway: by sequence model
Step 4 of 7: Shikimate dehydrogenase (NADP(+)), gene aroE (BAMEG_4597), UniProt C3L5T8, EC 1.1.1.25
  shikimate + NADP(+) = 3-dehydroshikimate + NADPH + H(+) [RHEA:17737]
  Evidence for the pathway: by sequence model
Step 5 of 7: Shikimate kinase, gene aroK (BAMEG_4492), UniProt C3LKR2, EC 2.7.1.71
  shikimate + ATP = 3-phosphoshikimate + ADP + H(+) [RHEA:13121]
  Cofactors: Mg(2+)
  Location: Cytoplasm
  Function: Catalyzes the specific phosphorylation of the 3-hydroxyl group of shikimic acid using ATP as a cosubstrate.
  Evidence for the pathway: by sequence model
Step 6 of 7: 3-phosphoshikimate 1-carboxyvinyltransferase, gene aroA (BAMEG_1649), UniProt C3LF06, EC 2.5.1.19
  3-phosphoshikimate + phosphoenolpyruvate => 5-O-(1-carboxyvinyl)-3-phosphoshikimate + phosphate [RHEA:21256]
  Location: Cytoplasm
  Function: Catalyzes the transfer of the enolpyruvyl moiety of phosphoenolpyruvate (PEP) to the 5-hydroxyl of shikimate-3-phosphate (S3P) to produce enolpyruvyl shikimate-3-phosphate and inorganic phosphate.
  Evidence for the pathway: by sequence model
